Sodium and potassium signaling
Metal Ion Signaling in Biomedicine. Raphaël Rodriguez, et al. Chem Rev. 2025 Jan 22;125(2). PMC11758815, F4

Sodium and potassium signaling. Sodium is taken up into the cell via specific ion channels and transporters. Intracellular sodium is trafficking to mitochondria, the Golgi apparatus, and lysosomes. High sodium levels impact the ETC leading to expression of inflammatory genes in immune cells. Sodium is exported outside of the cell by sodium/potassium ATPase. Potassium is taken up into the cell via specific transporters, such as NKCC and sodium/potassium ATPase. Intracellular potassium is trafficking to lysosomes, mitochondria, and the ER. Potassium activates the MEK/ERK pathway, resulting in the transcription of genes involved in cell proliferation. Potassium is exported outside of the cell by the potassium voltage-gated channel (Kv) and calcium-activated potassium channel (K.Ca3.1). See Abbreviations. Figure generated with BioRender.com

Text mining of the figure suggests these Homo sapiens genes: DNAH8, ATP1A1, ATP1A2, ATP1A3, ATP1A4, ATP1B1, ATP1B2, ATP1B3, ATP1B4, ATP8A2, WDTC1, SLC8B1, MUC7, MCOLN1, LETM1, GEM, KIR3DL1, LONP1, SLC5A5, ASIC1, ASIC2, ASIC3, ASIC4, ASIC5, GRIN1, GRIN2A, GRIN2B, GRIN2C, GRIN2D, GRIN3A, GRIN3B, NALCN, SLC9C1, SLC9A1, TLX2, CCDC6, SLC25A19, P2RX4, KCNH1, KCNG3, TMEM175, EPHB2, MAPK1, MAPK3, MAP2K7, MAP2K1, MAP2K2, SLC9A7, SLC9A8, KCNH2, KCNV2
